# yjcS

Organism: Escherichia coli K-12 MG1655
Source: RegulonDB 14.5
Location: 4304612-4306597, reverse strand
Promoter sequences: the transcription start is the capital letter

Genes in order:
1. yjcS (b4083): linear primary-alkylsulfatase

Transcription units:
- yjcS, from promoter yjcSp (sigma28). Weak evidence.
